INPP5K (Inositol polyphosphate 5-phosphatase K, Q9BT40), Homo sapiens
============================================================

Lipid metabolism enzyme curated in SwissLipids (SLP:000000957). Curated reactions: 1.

1. H2O + 1,2-dioctanoyl-sn-glycero-3-phospho-1D-myo-inositol-3,4,5-trisphosphate => phosphate + 1,2-dioctanoyl-sn-glycero-3-phospho-1D-myo-inositol-3,4-bisphosphate (RHEA:43549)